# Traumatic injury
Organism: Homo sapiens
Source: DisGeNet, disease

Members (18):
- CALCA, CXCL1, CXCL2, EGF, FGF2, GC, HMOX1, ICAM1, IL6, LAMA3, LAMB3, LAMC2, LTF, LUM, MMP8, MPO, SPP1, TNF